# glutaminyl-tRNA synthase (glutamine-hydrolysing)
EC 6.3.5.7
Class: Ligases > Forming carbon-nitrogen bonds > Carbon-nitrogen ligases with glutamine as amido-N-donor
Systematic name: L-glutamyl-tRNAGln:L-glutamine amido-ligase (ADP-forming)
Also called: Glu-AdT; Glu-tRNAGln amidotransferase; glutamyl-tRNAGln amidotransferase; Glu-tRNAGln:L-glutamine amido-ligase (ADP-forming); GatCAB; GatFAB; GatDE

Reaction:
* ATP + L-glutamyl-tRNAGln + L-glutamine = ADP + phosphate + L-glutaminyl-tRNAGln + L-glutamate (overall reaction)
* (1a) L-glutamine + H2O = L-glutamate + NH3
* (1b) ATP + L-glutamyl-tRNAGln = ADP + 5-phosphooxy-L-glutamyl-tRNAGln
* (1c) 5-phosphooxy-L-glutamyl-tRNAGln + NH3 = L-glutaminyl-tRNAGln + phosphate

Reactions in KEGG:
* Glutaminyl-tRNA + L-Glutamate + Orthophosphate + ADP <=> L-Glutamyl-tRNA(Gln) + L-Glutamine + ATP + H2O (R03905)

Substrates:
* ATP; L-glutamyl-tRNA(Gln); L-glutamine; H2O; 5-phosphooxy-L-glutamyl-tRNAGln; NH3

Products:
* ADP; phosphate; L-glutaminyl-tRNA(Gln); L-glutamate; NH3; 5-phosphooxy-L-glutamyl-tRNAGln

Pathways:
* Aminoacyl-tRNA biosynthesis (map00970)
* Metabolic pathways (map01100)

Comment:
* In systems lacking discernible glutamine---tRNA ligase (EC 6.1.1.18), glutaminyl-tRNAGln is formed by a two-enzyme system. In the first step, a nondiscriminating ligase (EC 6.1.1.24, glutamate---tRNAGln ligase) mischarges tRNAGln with glutamate, forming glutamyl-tRNAGln. The glutamyl-tRNAGln is not used in protein synthesis until the present enzyme converts it into glutaminyl-tRNAGln (glutamyl-tRNAGlu is not a substrate for this enzyme). A glutaminase subunit (cf. EC 3.5.1.2, glutaminase) produces an ammonia molecule that is transferred by a 30 A tunnel to a synthase subunit, where it is ligated to the carboxy group that has been activated by phosphorylation. Some bacterial GatCAB complexes also has the activity of EC 6.3.5.6 [asparaginyl-tRNA synthase (glutamine-hydrolysing)].

Orthologs:
* aspartyl-tRNA(Asn)/glutamyl-tRNA(Gln) amidotransferase subunit A (gatA, QRSL1, K02433): human QRSL1; budding yeast HER2; Arabidopsis AT3G25660
* aspartyl-tRNA(Asn)/glutamyl-tRNA(Gln) amidotransferase subunit B (gatB, PET112, K02434): human GATB; budding yeast PET112; Arabidopsis GATB
* glutamyl-tRNA(Gln) amidotransferase subunit F (GTF1, K03865): budding yeast GTF1
* aspartyl-tRNA(Asn)/glutamyl-tRNA(Gln) amidotransferase subunit C (gatC, GATC, K02435): human GATC; Arabidopsis AT4G32915
* glutamyl-tRNA(Gln) amidotransferase subunit D (gatD, K09482)
* glutamyl-tRNA(Gln) amidotransferase subunit E (gatE, K03330)

History:
* EC 6.3.5.7 created 2002, modified 2019

References:
* Curnow AW et al. Glutamyl-tRNA(Gln) amidotransferase in Deinococcus radiodurans may be confined to asparagine biosynthesis. Proc Natl Acad Sci U S A 95:12838-43 (1998) PMID:9789001
* Ibba M and Soll D. Aminoacyl-tRNA synthesis. Annu Rev Biochem 69:617-50 (2000) PMID:10966471
* Raczniak G et al. A single amidotransferase forms asparaginyl-tRNA and glutaminyl-tRNA in Chlamydia trachomatis. J Biol Chem 276:45862-7 (2001) PMID:11585842
* Horiuchi KY et al. Mechanistic studies of reaction coupling in Glu-tRNAGln amidotransferase. Biochemistry 40:6450-7 (2001) PMID:11371208
* Feng L et al. Gln-tRNAGln formation from Glu-tRNAGln requires cooperation of an asparaginase and a Glu-tRNAGln kinase. J Biol Chem 280:8150-5 (2005) PMID:15611111
* Nakamura A et al. Ammonia channel couples glutaminase with transamidase reactions in GatCAB. Science 312:1954-8 (2006) PMID:16809541
* Wu J et al. Insights into tRNA-dependent amidotransferase evolution and catalysis from the structure of the Aquifex aeolicus enzyme. J Mol Biol 391:703-16 (2009) PMID:19520089
* Araiso Y et al. Crystal structure of Saccharomyces cerevisiae mitochondrial GatFAB reveals a novel subunit assembly in tRNA-dependent amidotransferases. Nucleic Acids Res 42:6052-63 (2014) PMID:24692665
